Fluvoxamine
Rattus norvegicus, Comparative Toxicogenomics Database, MeSH D016666

Fluvoxamine results in decreased activity of protein:
- Cyp1a2 (PMID 26599973)

Fluvoxamine results in increased expression of mRNA:
- Nos2 (PMID 12429386)

Interactions in context:
- [Fluvoxamine results in decreased activity of CYP1A2 protein] which results in decreased metabolism of Caffeine (PMID 26599973)
- [Haloperidol co-treated with Fluvoxamine] affects the expression of GAD1 protein (PMID 15967061)
- Fluvoxamine inhibits the reaction [Carrageenan results in increased expression of ICAM1 mRNA] (PMID 27803785)
- Fluvoxamine inhibits the reaction [Carrageenan results in increased expression of NOS2 mRNA] (PMID 27803785)
- [Haloperidol co-treated with Fluvoxamine] affects the expression of PRKCB protein (PMID 15967061)
- Fluvoxamine inhibits the reaction [Carrageenan results in increased expression of PTGS2 mRNA] (PMID 27803785)
- Fluvoxamine inhibits the reaction [Carrageenan results in increased expression of VCAM1 mRNA] (PMID 27803785)
